microRNA: hsa-miR-6748-3p
Species: Homo sapiens
Database: miRTarBase
Content: experimentally tested microRNA to target interactions; genes are those of the organism named

Weak evidence from HITS-CLIP, PMID 19536157 (14):
- RNF103-CHMP3 (RNF103-CHMP3 readthrough)
- EPHB4 (EPH receptor B4)
- WIPF2 (WAS/WASL interacting protein family member 2)
- TOM1 (target of myb1 membrane trafficking protein)
- CYB5R4 (cytochrome b5 reductase 4)
- SIGLEC10 (sialic acid binding Ig like lectin 10)
- FMNL3 (formin like 3)
- UBD (ubiquitin like modifier D)
- SORBS3 (sorbin and SH3 domain containing 3)
- OSTM1 (osteoclastogenesis associated transmembrane protein 1)
- PANK2 (pantothenate kinase 2)
- CHMP3 (charged multivesicular body protein 3)
- MRPS15 (mitochondrial ribosomal protein S15)
- PALM (paralemmin)

Weak evidence from HITS-CLIP, PMID 23313552 (2):
- GGA2 (golgi associated, gamma adaptin ear containing, ARF binding protein 2)
- SOX12 (SRY-box transcription factor 12)

Weak evidence from HITS-CLIP, PMID 23824327 (25):
- ACSBG1 (acyl-CoA synthetase bubblegum family member 1)
- C2CD2L (C2CD2 like)
- CORO2A (coronin 2A)
- CTU1 (cytosolic thiouridylase subunit 1)
- DPY19L3 (dpy-19 like C-mannosyltransferase 3)
- FGF10 (fibroblast growth factor 10)
- GK5 (glycerol kinase 5)
- GNL3L (G protein nucleolar 3 like)
- GRIK3 (glutamate ionotropic receptor kainate type subunit 3)
- HOXA9 (homeobox A9)
- IMPA2 (inositol monophosphatase 2)
- JAKMIP3 (Janus kinase and microtubule interacting protein 3)
- PCDHA6 (protocadherin alpha 6)
- PITPNM3 (PITPNM family member 3)
- PTPN3 (protein tyrosine phosphatase non-receptor type 3)
- RHCG (Rh family C glycoprotein)
- RNF217 (ring finger protein 217)
- SCN2B (sodium voltage-gated channel beta subunit 2)
- SIX3 (SIX homeobox 3)
- SMARCC2 (SWI/SNF related BAF chromatin remodeling complex subunit C2)
- TENT5A (terminal nucleotidyltransferase 5A)
- TTYH3 (tweety family member 3)
- ZNF320 (zinc finger protein 320)
- ZNF652 (zinc finger protein 652)
- ZWINT (ZW10 interacting kinetochore protein)

Weak evidence from PAR-CLIP, HITS-CLIP, PMID 21572407 (1):
- RNF149 (ring finger protein 149)

Weak evidence from PAR-CLIP, PMID 20371350 (4):
- CCNT1 (cyclin T1)
- PRKAG1 (protein kinase AMP-activated non-catalytic subunit gamma 1)
- RAPGEF2 (Rap guanine nucleotide exchange factor 2)
- VAV3 (vav guanine nucleotide exchange factor 3)

Weak evidence from PAR-CLIP, PMID 21572407 (4):
- AURKA (aurora kinase A)
- HOXB3 (homeobox B3)
- IKZF3 (IKAROS family zinc finger 3)
- MYO1H (myosin IH)

Weak evidence from PAR-CLIP, PMID 22012620 (3):
HPR, SYNPO, RAB15

Weak evidence from PAR-CLIP, PMID 22291592 (1):
- HEMK2 (HemK methyltransferase 2, ETF1 glutamine and histone H4 lysine)

Weak evidence from PAR-CLIP, PMID 23446348 (4):
NFIB, RBM4B, TIMELESS, VDR

Weak evidence from PAR-CLIP, PMID 23592263 (3):
- LAMTOR3 (late endosomal/lysosomal adaptor, MAPK and MTOR activator 3)
- RSRC2 (arginine and serine rich coiled-coil 2)
- SCD (stearoyl-CoA desaturase)

Weak evidence from PAR-CLIP, PMID 24398324 (2):
ABCF2, CCND1

Weak evidence from PAR-CLIP, PMID 26701625 (6):
- MBD3 (methyl-CpG binding domain protein 3)
- FDXR (ferredoxin reductase)
- MKNK2 (MAPK interacting serine/threonine kinase 2)
- MAP4 (microtubule associated protein 4)
- TM9SF4 (transmembrane 9 superfamily member 4)
- POLL (DNA polymerase lambda)

Weak evidence from PAR-CLIP, PMID 27292025 (4):
GPBP1, PSENEN, CDCP1, MEIS1
